# Persistent Mullerian duct syndrome
KEGG disease H00609
Category: Reproductive system disease

Persistent Mullerian duct syndrome (PMDS) is a rare form of a 46,XY disorder of sex development, in which remnants of Mullerian ducts are seen in phenotypically normal males. The syndrome is caused either by a mutation in the Anti-Mullerian hormone (AMH) gene or the AMH receptor gene (AMHR2). AMH is secreted mainly by immature Sertoli cells at the time of sex differentiation in fetal life, and have a role in the regression of Mullerian ducts.

Genes:
* (Type I) AMH (anti-Mullerian hormone)
* (Type II) AMHR2 (anti-Mullerian hormone receptor type 2)

Pathways:
* TGF-beta signaling pathway (hsa04350)

Networks:
* TGFB signaling (nt06507)

Classification:
* Human diseases in ICD-11 classification > 20 Developmental anomalies > Multiple developmental anomalies or syndromes > LD2A  Malformative disorders of sex development
* Pathway-based classification of diseases > Signal transduction > nt06507  TGFB signaling

Cross-references:
* ICD-11: LD2A.Y
* MeSH: C536665
* OMIM: 261550

References:
* Mendonca BB et al. 46,XY disorders of sex development (DSD). Clin Endocrinol (Oxf) 70:173-87 (2009) doi:10.1111/j.1365-2265.2008.03392.x
* Josso N et al. AMH and AMH receptor defects in persistent Mullerian duct syndrome. Hum Reprod Update 11:351-6 (2005) doi:10.1093/humupd/dmi014
* Altincik A et al. Persistent Mullerian duct syndrome: A novel mutation in the Alphanti-Mullerian Etaormone gene. Hormones (Athens) 16:205-208 (2017) doi:10.14310/horm.2002.1735
